Alx3 (MGI:MGI:1277097)
GO-CAM causal activity model. Organism: Mus musculus.

Annotated activities:
- Alx3 has DNA binding [GO_REF:0000008]
- Alx3 has DNA-binding transcription factor activity [GO_REF:0000008]
- Alx3 acts causally upstream of or within embryonic forelimb morphogenesis (results in morphogenesis of hand) [PMID 11641221]
- Alx3 acts causally upstream of or within embryonic hindlimb morphogenesis (results in morphogenesis of foot) [PMID 11641221]
- Alx3 acts causally upstream of or within regulation of apoptotic process (occurs in fronto-nasal process) [PMID 11641221]
- Alx3 acts causally upstream of or within pattern specification process (occurs in foot) [PMID 11641221]
- Alx3 acts causally upstream of or within embryonic skeletal system morphogenesis [PMID 15728667]
- Alx3 acts causally upstream of or within pattern specification process (occurs in hand) [PMID 11641221]
- Alx3 acts causally upstream of or within regulation of DNA-templated transcription [GO_REF:0000008]
Other statements:
- Alx3 (located in nucleus) [GO_REF:0000008]